# CLOCK
Type: protein
Organism: Homo sapiens
Identifier: O15516
Protein name: Circadian locomoter output cycles protein kaput

Curated causal relations that act on it:
1. CDK5 (Cyclin-dependent kinase 5) up-regulates CLOCK by phosphorylation at Thr451 (AVSDPSStPTKIPTD), Thr461 (KIPTDTStPPRQHLP).
  Evidence (PMID 24235147; Homo sapiens): Cdk5 phosphorylates clock at the thr-451 and thr-461 residues in association with transcriptional activation of clock.
2. RAI1 (Retinoic acid-induced protein 1) increases the expression of CLOCK by transcriptional regulation.
  Evidence (PMID 22578325; Mus musculus): RAI1 Transcriptionally Activates CLOCK via an Intron 1 Enhancer Element. data suggest that RAI1 binds, directly or in a complex, to the first intron of CLOCK and enhances its transcriptional activity in vitro, supporting RAI1 as a positive regulator of CLOCK and an important part of the circadian loop of transcription. Data further show that haploinsufficiency of RAI1 and Rai1 in SMS fibroblasts and the mouse hypothalamus, respectively, results in the transcriptional dysregulation of the circadian clock and causes altered expression and regulation of multiple circadian genes, including PER2, PER3, CRY1, BMAL1, and others.
3. GSK3B (Glycogen synthase kinase-3 beta) destabilizes CLOCK by phosphorylation at Ser427 (ALERFDHsPTPSASS).
  Evidence (PMID 19946213; Homo sapiens, HEK-293T cell): We have identified a conserved cluster of serines that include, Ser431, which is a prerequisite phosphorylation site for the generation of BMAL dependent phospho-primed CLOCK and for the potential GSK-3 phosphorylation at Ser427.
  Evidence (PMID 19946213; Homo sapiens): The results showed that recombinant GSK-3β can specifically phosphorylate CLOCK and that this phosphorylation is abrogated in the presence of GSK-3 inhibitor BIO ( xref ). the over-expression of constitutive active GSK-3β increases an unstable phospho-CLOCK while an inactive GSK-3β inhibits phosphorylation